Candidate Homo sapiens genes, from OCR of the figure and alias matching: NF2, RHO, MST1, PVR

Caption: Functions of the Hippo pathway in mammalian eye diseases. Summary of eye diseases caused by dysregulation of the Hippo pathway. The components within the dotted rectangle indicate components of the canonical kinase cascade. Dysregulation of the Hippo pathway has been found in a variety of eye diseases and is involved in the regulation of the occurrence or progression of these diseases. Specific functions are shown in boxes. MAP4Ks, mitogen‐activated protein kinase kinase kinase kinases; NDR1/2, nuclear Dbf2‐related1/2; NF2, neurofibromin 2; GPCRs, G protein‐coupled receptors; FAK, focal adhesion kinase; MST1/2, sterility 20‐like protein kinase1/2; SAV1, Salvador 1; MOB1, MOB kinase activator 1; LATS1/2, large tumour suppressor 1/2; YAP, yes‐associated protein; TAZ, transcriptional coactivator with a PDZ‐binding motif; TEADs, TEA domain DNA‐binding family members; CTGF, connective tissue growth factor; AP‐1, activator protein 1; DR, diabetic retinopathy; PVR, proliferative vitreoretinopathy; AMD, age‐related macular degeneration; RB, retinoblastoma; UM, uveal melanoma; EMT, epithelial‐mesenchymal transition; EndMT, endothelial‐mesenchymal transition; ECM, extracellular matrix; RSLC, retinoblastoma stem‐like cells.
Paper: The Hippo signalling pathway and its impact on eye diseases. Yuxiang Du. J Cell Mol Med. 2024 Apr;28(8):e18300. PMC11015399, F1
Pathway figure: Hippo signalling pathway and its impact on eye diseases
